Molybdopterin biosynthesis in Hydrogenovibrio crunogenus (strain DSM 25203 / XCL-2) (Thiomicrospira crunogena)

Class: Cofactor biosynthesis

Member: GTP 3',8-cyclase, gene moaA (Tcr_0158), UniProt Q31JB9, EC 4.1.99.22
  GTP + AH2 + S-adenosyl-L-methionine = (8S)-3',8-cyclo-7,8-dihydroguanosine 5'-triphosphate + 5'-deoxyadenosine + L-methionine + A + H(+) [RHEA:49576]
  Cofactors: [4Fe-4S] cluster
  Evidence for the pathway: by sequence model
